# hsa-miR-550b-2-5p

Organism: Mus musculus
Source: miRTarBase
Content: experimentally tested microRNA to target interactions; genes are those of the organism named

Weak evidence from HITS-CLIP聽, PMID 24038734 (1):
Srsf1
